Automatic matches of the figure's words to Homo sapiens gene names (unchecked): THRAP3, REPS1, TOP2B, SGTA, STS, FECH, PDGFRB, RHO, NONO, MAP2K2, XIAP, MYC, TANK, EGFR, ACACA, CTRL

Caption: Impact of STS on the non-kinome and phosphoproteome. (A) The number of hits identified as kinases, and/or localized to the mitochondria, related to Wnt signaling and/or apoptosis. (B) Changes in PWP1 protein complex upon STS treatment as analysed by MS-immunoprecipitation. Hit proteins are defined by average log2 fold change (logFC) < − 0.5 or > 0.5, adjusted p-value < 0.05, from three replicates. PSM (number of peptide-spectra match per protein). CAMKK2 and AMPK were identified in the ProteomeImpact experiment (Fig. F), with CAMKK2 identified as a direct interactor of STS (solid purple fill). Known regulation of AMPK by CAMKK2– (as indicated by the faint purple fill and dotted lines). (C) Log 2 abundance intensity of the total protein (ACACA) and its phosphosite ACACA-Ser80 with (STS) and without (CTRL) treatment. (D) Phosphopeptide response curves for four proteins with all three response patterns: thyroid hormone receptor-associated protein 3 (THRAP3), DNA topoisomerase 2-beta (TOP2B), RalBP1-associated Eps domain-containing protein 1 (REPS1), small glutamine-rich tetratricopeptide repeat-containing protein alpha (SGTA). The doses were represented as ordinal numbers, with the highest dose 10.0 µM at position number 10 (x-axis). The ptm (post-translation modification) abundance 37C (y-axis) represents the abundance fold change relative to the untreated condition. Coloured bars indicate biphasic (yellow), hyper-phosphorylation (red) and hypo-phosphorylation (blue), green and brown lines represent two biological replicates. (E) Differential phosphosites are clustered by biological processes involved. DE size (differential expression size), significance (enrichment significance). (F) Signaling network of epidermal growth factor receptor (EGFR) and insulin receptor (IR). Proteins with biphasic phosphorylation response in this pathway (shaded yellow).
Paper: KOPI: Kinase inhibitOr Proteome Impact analysis. Ginny Xiaohe Li, et al. Sci Rep. 2022;12:13015. PMC9338059, F2
Pathway figure: KOPI: Kinase inhibitOr Proteome Impact analysis
